Candidate Drosophila melanogaster genes, from OCR of the figure and alias matching: Wnt5, Rac1, dsh, DAAM, Vang

Caption: Hypothetic model for PCP signaling during axon growth in the MB. In α lobes, axon branch extension appears to be controlled by the Fz receptor, which presumably perceives a Wnt signal. Once activated, Fz recruits Dsh, and potentially Rac1, which will both contribute to the activation of the formin dDAAM, a cytoskeletal effector element involved in filopodial actin polymerization. In the β lobes, Wnt5 and Vang cooperate, most likely through an as yet unidentified coreceptor, to promote β lobe extension by signaling to the same or a similar Dsh/Rac1/dDAAM module that is at work in the growth cone of the dorsally running axons. Thus, we propose that Dsh, Rac1, and dDAAM form the core of a common effector system, which is used by both the dorsal and ML-specific guidance cues to direct changes of the actin cytoskeleton in the growth cone of the MB axons.
Paper: The Formin DAAM Functions as Molecular Effector of the Planar Cell Polarity Pathway during Axonal Development in Drosophila. Rita Gombos, et al. J Neurosci. 2015 Jul 15;35(28):10154-10167. PMC4502256, F10
Pathway figure: Hypothetic model for PCP signaling during axon growth in the MB
